Pathway figure: CD8 T cell linear differentiation model
Paper: Receptor signaling, transcriptional, and metabolic regulation of T cell exhaustion. Mumtaz Y. Balkhi. Oncoimmunology. 2020;9(1):1747349. PMC7185212, F2
Possible Homo sapiens genes, matched automatically to the figure's text: CCR7, APC, EOMES, TCF7, RUNX3, FOXO1, CD28, E11S, IL2, BATF, IFNG

Caption: The CD8 T cell linear differentiation model. Naïve T cells in acute viral infections become activated in lymphoid tissues via canonical and cross presentation of viral antigens by antigen-presenting cells. The activation process ensues with the delivery of signal 1 + 2 and IL2 production. IL2 subsequently diffuses locally and binds IL2 receptor to generate high affinity IL2-R that promotes IL2-R mediating signaling pathway, which is important for proliferation and survival of antigen-specific CD8 T cells. Activated CD8 T cells react with virally infected cells and undergo proliferative expansion and differentiate into terminal T effector cells generating alongside memory precursors that differentiate further into central memory and T effector memory subsets. These memory subsets persist at various sites in vivo.– The transcription factor expression pattern in CD8 T effector, T cell exhaustion and T cell memory subsets are shown.
